# Pinocarvone
KEGG compound C09884

[Properties]
* Formula: C10H14O
* Exact mass: 150.1045
* Mol weight: 150.22

[Reactions]
* Pinocarveol <=> Pinocarvone + H+ (R06405, EC 1.1.-.-)

[Pathways]
* Pinene, camphor and geraniol degradation (map00907)

[Classification]
* Lipids > PR  Prenol lipids > PR01 Isoprenoids > PR0102 C10 isoprenoids (monoterpenes) > PR010209 Menthane monoterpenoids
* Phytochemical compounds > Terpenoids > Monoterpenoids (C10) > Cyclic monoterpenes

[Cross-references]
* CAS: 30460-92-5
* PubChem: 12070
* ChEBI: 28996
* LIPIDMAPS: LMPR0102090023
* KNApSAcK: C00003053 C00037652
* J-GLOBAL: J265.105J
